MNXR112411: 3,4-dihydroxy-L-phenylalanine:oxygen oxidoreductase (deaminating)

Reaction: 2 3-(3,4-dihydroxyphenyl)pyruvate + 2 NH4(+) = 2 L-dopa + O2
Mass and charge balanced.
EC numbers: 1.13.12.15 (3,4-dihydroxyphenylalanine oxidative deaminase)

The same reaction in each source database:
- KEGG R08920 (3,4-dihydroxy-L-phenylalanine:oxygen oxidoreductase (deaminating)): 2 3,4-Dihydroxy-L-phenylalanine + Oxygen <=> 2 3-(3,4-Dihydroxyphenyl)pyruvate + 2 Ammonia
- MetaCyc RXN-9773: 2 L-dopa + dioxygen => 2 3-(3,4-dihydroxyphenyl)pyruvate + 2 ammonium
- Rhea 25880: 2 L-dopa + O2 = 2 3-(3,4-dihydroxyphenyl)pyruvate + 2 NH4(+)
- ModelSEED rxn14282 (3,4-dihydroxy-L-phenylalanine:oxygen oxidoreductase (deaminating); 3,4-dihydroxy-L-phenylalanine: oxidative deaminase; 3,4-dihydroxyphenylalanine oxidative deaminase; DOPA oxidative deaminase; DOPAODA; R08920; oxidative deaminase): O2 + 2 L-Dopa = 2 NH3 + 2 3-(3,4-Dihydroxyphenyl)pyruvate
- ModelSEED rxn40527: O2 + 2 L-Dopa = 2 3-(3,4-Dihydroxyphenyl)pyruvate + 2 NH4+
